Nucleotide GPCRs
Bos taurus pathway, WikiPathways WP1042
This pathway was inferred from Homo sapiens pathway WP80 with a 100.0% conversion rate.
Classified as: G protein mediated signaling pathway

Two groups of nucleotide G protein-coupled receptors (GPCRs) for adenosine and adenine. They trigger the Gi/Go, Gs, and Gq/G11 pathways.

Steps of the pathway (the order is not curated; it follows the arrows of the diagram):
1. Adenine leads to (P2RY5 (LPAR6), LTB4R, P2RY6, P2RY4, P2RY2, P2RY1, LPAR4)
2. Adenosine leads to (ADORA2A, ADORA3 (TMIGD3), ADORA1, ADORA2B)
3. P2RY1 leads to [Gq/G11 Pathway]
4. ADORA1 leads to [Gi/Go Pathway]
5. P2RY2 leads to [Gi/Go Pathway]
6. P2RY2 leads to [Gq/G11 Pathway]
7. ADORA2A leads to [Gs Pathway]
8. P2RY4 leads to [Gq/G11 Pathway]
9. ADORA3 (TMIGD3) leads to [Gi/Go Pathway]
10. ADORA3 (TMIGD3) leads to [Gs Pathway]
11. P2RY6 leads to [Gq/G11 Pathway]

Gene products (11): LPAR6, ADORA2A, TMIGD3, LTB4R, ADORA1, P2RY6, P2RY4, P2RY2, P2RY1, LPAR4, ADORA2B

Small molecules: Adenosine (CAS 58-61-7), Adenine (CAS 73-24-5)

Linked pathways: Gi/Go Pathway; Gs Pathway; Gq/G11 Pathway